MNXR204441: reaction in the MetaNetX namespace

Reaction: clopidogrel carboxylic acid [side 1] = clopidogrel carboxylic acid [side 2]
Mass and charge balanced. Transport between compartments.

The same reaction in each source database:
- VMH CLOBI_Cte: Clopidogrel Carboxylic Acid [cytosol] => Clopidogrel Carboxylic Acid [extracellular]
- VMH CLOBI_Ctepp: Clopidogrel Carboxylic Acid [cytosol] => Clopidogrel Carboxylic Acid [periplasm]
- VMH CLOBI_Ctex: Clopidogrel Carboxylic Acid [extracellular] => Clopidogrel Carboxylic Acid [periplasm]
